MNXR159334: 2-lysophosphatidylcholine O-acyl transferase (18:0/18:3(6Z,9Z,12Z))

Reaction: 1-18:0-2-lysophosphatidylcholine + (6Z,9Z,12Z)-octadecatrienoyl-CoA = Phosphatidylcholine(18:0/18:3(6Z,9Z,12Z)) + CoA
Not balanced or not checked.
Compounds:
- 1-18:0-2-lysophosphatidylcholine (MNXM1091651; biggM:1agpc180)
- (6Z,9Z,12Z)-octadecatrienoyl-CoA (MNXM1104071; chebi:57363), C39H60N7O17P3S, charge -4, SMILES CCCCC/C=C\C/C=C\C/C=C\CCCCC(=O)SCCNC(=O)CCNC(=O)[C@H](O)C(C)(C)COP(=O)([O-])OP(=O)([O-])OC[C@H]1O[C@@H](N2C=NC3=C2N=CN=C3N)[C@H](O)[C@@H]1OP(=O)([O-])[O-]
- Phosphatidylcholine(18:0/18:3(6Z,9Z,12Z)) (MNXM1093754; biggM:pc180183n6)
- CoA (MNXM727276; chebi:57287), C21H32N7O16P3S, charge -4, SMILES CC(C)(COP(=O)([O-])OP(=O)([O-])OC[C@H]1O[C@@H](N2C=NC3=C2N=CN=C3N)[C@H](O)[C@@H]1OP(=O)([O-])[O-])[C@@H](O)C(=O)NCCC(=O)NCCS

The same reaction in each source database:
- BiGG LPCAT_STC_GLNA_sn2_c (2-lysophosphatidylcholine O-acyl transferase (18:0/18:3(6Z,9Z,12Z))): Coenzyme A + Phosphatidylcholine(18:0/18:3(6Z,9Z,12Z)) = Gamma-linolenoyl-CoA + 1-18:0-2-lysophosphatidylcholine
